Multiple catalytic functions of IPMK in inositol biosynthesis pathway
Inositol Polyphosphate Multikinase Signaling: Multifaceted Functions in Health and Disease. Boah Lee, et al. Mol Cells. 2021 Apr 30;44(4):187-194. PMC8112168, F1

IPMK possesses the activity of phosphorylating IP3 to IP4 as well as IP4 to IP5. IPMK also acts as a PI3-kinase.

Candidate Homo sapiens genes, from OCR of the figure and alias matching: IPMK, PTEN, IP6K1, PPIP5K1
Candidate Mus musculus genes, from OCR of the figure and alias matching: oh, Ipmk, Pten, Ins1, Ip6k1, Ppip5k1
